Compound: 3-O-L-Alanyl-1-O-phosphatidylglycerol
KEGG compound C04372

## Properties
- Formula: C11H18NO11PR2

## Reactions
- L-Alanyl-tRNA + Phosphatidylglycerol <=> tRNA(Ala) + 3-O-L-Alanyl-1-O-phosphatidylglycerol (R03039, EC 2.3.2.11)

## Comment
- Generic compound in reaction hierarchy

## Cross-references
- PubChem: 7014
